# Shigella FimA to crosstalk between extrinsic and intrinsic apoptotic pathways
KEGG network element N00950, Homo sapiens
Type: Pathogen

Definition
FimA -> VDAC1 == HK -| BAX

Steps
Step 1: FimA (fimA) activates VDAC1.
Step 2: VDAC1 forms a complex with HK (HK1, HK2, HK3, HKDC1).
Step 3: HK inhibits BAX.

Perturbants
* K07345 (FimA)  fimA; major type 1 subunit fimbrin (pilin)

Genes
* VDAC1; voltage dependent anion channel 1 (GeneID 7416)
* HK1; hexokinase 1 (GeneID 3098)
* HK2; hexokinase 2 (GeneID 3099)
* HK3; hexokinase 3 (GeneID 3101)
* HKDC1; hexokinase domain containing 1 (GeneID 80201)
* BAX; BCL2 associated X, apoptosis regulator (GeneID 581)

Network maps
* Apoptosis (nt06524)

Pathways
* Shigellosis (hsa05131)

Diseases
* Shigellosis (H00299)

References
* Sukumaran SK et al. A soluble form of the pilus protein FimA targets the VDAC-hexokinase complex at mitochondria to suppress host cell apoptosis. Mol Cell 37:768-83 (2010) doi:10.1016/j.molcel.2010.02.015
